Colforsin
Chlorocebus aethiops, Comparative Toxicogenomics Database, MeSH D005576

Colforsin results in increased phosphorylation of protein:
- CASK (PMID 20067577)

Interactions in context:
- N-(2-(4-bromocinnamylamino)ethyl)-5-isoquinolinesulfonamide inhibits the reaction [Colforsin results in increased phosphorylation of CASK protein] (PMID 20067577)
